Target: PIK3C2B
Organism: Homo sapiens
Identifier: O00750
Protein name: Phosphatidylinositol 4-phosphate 3-kinase C2 domain-containing subunit beta

Regulation collected from pathway and interaction resources:
1. EGFR (Epidermal growth factor receptor) activates PIK3C2B [CancerCellMap, HINT, HPRD, IntAct, Lit-BM-17, NetPath, PhosphoPoint, SIGNOR, SPIKE, Wang; PMID 11533253, 10805725, 24658140, 25402006, 31980649, 17145710]
2. ERBB2 (Receptor tyrosine-protein kinase erbB-2) acts on PIK3C2B [HPRD, PhosphoPoint, SPIKE; PMID 10805725, 17145710]
3. LTK (Leukocyte tyrosine kinase receptor) acts on PIK3C2B [HPRD, PhosphoPoint; PMID 8084603, 9223670]
4. PDGFRB (Platelet-derived growth factor receptor beta) acts on PIK3C2B [HPRD, PhosphoPoint, SPIKE; PMID 10805725, 17145710]
5. PIK3CB (Phosphatidylinositol 4,5-bisphosphate 3-kinase catalytic subunit beta isoform) acts on PIK3C2B [Kinexus; PMID 12502714]
6. TRIM27 (Zinc finger protein RFP) inhibits PIK3C2B [IntAct, Lit-BM-17, SIGNOR; PMID 22128329]
7. Signalling regulators without a cited paper, each activates PIK3C2B: KIT, KITLG [Wang]
8. AR (Androgen receptor) regulates transcription of PIK3C2B [HTRIdb; PMID 20610535]
9. FOXP3 (Forkhead box protein P3) regulates transcription of PIK3C2B [HTRIdb; PMID 20554955]
10. Small molecules without a cited paper, each acts on PIK3C2B: 53235510, 56649450 [CancerDrugsDB]
11. Binding partners, no direction known: GAB2 [Cui2007, Wang]; GRB2 [HINT, HPRD, IntAct, Lit-BM-17, NetPath, SPIKE, Wang; PMID 11533253, 21706016, 33961781, 17474147, 19380743]; NCK1 [DOMINO, SPIKE; PMID 17474147]; PIAS2 [Cui2007, Wang]; PIK3R1 [DOMINO, SPIKE; PMID 17474147]; YWHAZ [HINT, IntAct, SPIKE; PMID 15161933, 33961781, 35271311]

Intercellular roles and location: intracellular, plasma membrane, receptor
NetPath pathways: Epidermal growth factor receptor (EGFR); T Cell Receptor (TCR)